# Acyclovir sodium (USAN)
KEGG drug D02764
Also called: Zovirax (TN)

Properties:
Formula: C8H10N5O3. Na
Exact mass: 247.0681
Mol weight: 247.19

Efficacy:
Antiviral, DNA polymerase inhibitor

Diseases:
Herpes simplex infection
Varicella-zoster infections

Targets:
Herpesvirus DNA polymerase

Pathways of the targets:
Viral replication (ko03240)

Metabolism:
Transporter: SLC22A1, SLC22A6, SLC22A8

Class:
Antiviral
DG02840  Anti-herpesvirus agent
Transporter substrate
DG02858  SLC22A1 substrate
DG02859  SLC22A6 substrate
DG02860  SLC22A8 substrate

Classification:
Anatomical Therapeutic Chemical (ATC) classification > D DERMATOLOGICALS > D06 ANTIBIOTICS AND CHEMOTHERAPEUTICS FOR DERMATOLOGICAL USE > D06B CHEMOTHERAPEUTICS FOR TOPICAL USE > D06BB Antivirals > D06BB03 Aciclovir
Anatomical Therapeutic Chemical (ATC) classification > J ANTIINFECTIVES FOR SYSTEMIC USE > J05 ANTIVIRALS FOR SYSTEMIC USE > J05A DIRECT ACTING ANTIVIRALS > J05AB Nucleosides and nucleotides excl. reverse transcriptase inhibitors > J05AB01 Aciclovir
Anatomical Therapeutic Chemical (ATC) classification > S SENSORY ORGANS > S01 OPHTHALMOLOGICALS > S01A ANTIINFECTIVES > S01AD Antivirals > S01AD03 Aciclovir
USP drug classification > Antivirals > Antiherpetic Agents > Acyclovir
USP drug classification > Dermatological Agents > Topical Anti-infectives > Antivirals, Dermatological > Acyclovir
Risk category of Japanese OTC drugs > First-class OTC drugs > Inorganic and organic chemicals > Aciclovir
Drug groups > Antiviral > DG02840  Anti-herpesvirus agent > DG00406  Aciclovir
Drug groups > Transporter substrate > DG02858  SLC22A1 substrate > DG00406  Aciclovir
Drug groups > Transporter substrate > DG02859  SLC22A6 substrate > DG00406  Aciclovir
Drug groups > Transporter substrate > DG02860  SLC22A8 substrate > DG00406  Aciclovir
Drug classes > Antiviral > DG02840  Anti-herpesvirus agent
Antimicrobials > Antivirals > Genome replication inhibitor > Herpesvirus DNA polymerase inhibitor
Drug metabolizing enzymes and transporters [br08309.html] > Drug transporters

Comment:
ATC code: D06BB03 J05AB01 S01AD03
Chemical structure group: DG00406
Product (DG00406): D00222<JP/US> D02764<US>

Cross-references:
CAS: 69657-51-8
PubChem: 17396922
LigandBox: D02764
